MNXR195913: reaction in the MetaNetX namespace

Reaction: 4-isopropenyl-2-oxocyclohexane-1-carbonyl-CoA (MNXM1370796) + H2O (WATER) = 3-Isopropenylpimelyl-CoA (MNXM725925)
Mass and charge balanced.
Compounds:
- 4-isopropenyl-2-oxocyclohexane-1-carbonyl-CoA (MNXM1370796; chebi:29489), C31H48N7O18P3S, charge 0, SMILES C=C(C)C1CCC(C(=O)SCCNC(=O)CCNC(=O)[C@H](O)C(C)(C)COP(=O)(O)OP(=O)(O)OC[C@H]2O[C@@H](N3C=NC4=C3N=CN=C4N)[C@H](O)[C@@H]2OP(=O)(O)O)C(=O)C1
- H2O (WATER; mnx:WATER), H2O, charge 0, SMILES [H]O[H]
- 3-Isopropenylpimelyl-CoA (MNXM725925; keggC:C11936), C31H50N7O19P3S, charge 0, SMILES C=C(C)C(CCCC(=O)SCCNC(=O)CCNC(=O)[C@H](O)C(C)(C)COP(=O)(O)OP(=O)(O)OC[C@H]1O[C@@H](N2C=NC3=C2N=CN=C3N)[C@H](O)[C@@H]1OP(=O)(O)O)CC(=O)O
EC numbers: 3.7.1.-

The same reaction in each source database:
- KEGG R06371: 4-Isopropenyl-2-oxy-cyclohexanecarboxyl-CoA + H2O <=> 3-Isopropenylpimelyl-CoA
